121427831
Organism: Homo sapiens
Identifier: 121427831

Regulation collected from pathway and interaction resources:
- Binding partners, no direction known: BRD2 [SIGNOR; PMID 29764999]; BRD3 [SIGNOR; PMID 29764999]; BRD4 [SIGNOR; PMID 29764999]